# KSHV vIRF3 to TLR3-IRF7 signaling pathway
KEGG network element N00162, Homo sapiens
Type: Pathogen

Definition:
vIRF3 -| IRF7

Steps:
1. vIRF3 inhibits IRF7.

Perturbants:
K21652 (vIRF3)  vIRF3; KSHV interferon regulatory factor-like protein 3

Genes:
IRF7; interferon regulatory factor 7 (GeneID 3665)

Network maps:
TLR signaling (nt06517)
Kaposi sarcoma-associated herpesvirus (KSHV) (nt06164)

Pathways:
Kaposi sarcoma-associated herpesvirus infection (hsa05167)

Diseases:
Kaposi sarcoma (H00041)

References:
Lee HR et al. Modulation of Immune System by Kaposi's Sarcoma-Associated Herpesvirus: Lessons from Viral Evasion Strategies. Front Microbiol 3:44 (2012) doi:10.3389/fmicb.2012.00044
Liang C et al. Immune evasion in Kaposi's sarcoma-associated herpes virus associated oncogenesis. Semin Cancer Biol 18:423-36 (2008) doi:10.1016/j.semcancer.2008.09.003
